# ACSBG2, acyl-CoA synthetase bubblegum family member 2 (Homo sapiens)

Lipid-related gene in the LIPID MAPS Proteome Database (LMP006660). Gene ID 81616. UniProt Q5FVE4.

Synonyms: BGR; BRGL; PRTD-NY3; PRTDNY3
Map Location: 19p13.3
EC Number: 6.2.1.3
Catalytic Activity: ATP + a long-chain fatty acid + CoA = AMP + diphosphate + an acyl-CoA. {ECO
Function: Mediates activation of long-chain fatty acids for both synthesis of cellular lipids, and degradation via beta-oxidation. Able to activate long-chain fatty acids. Also able to activate very long-chain fatty acids; however, the relevance of such activity is unclear in vivo. Has increased ability to activate oleic and linoleic acid. May play a role in spermatogenesis.
Similarity: Belongs to the ATP-dependent AMP-binding enzyme family. Bubblegum subfamily.
Subcellular Location: Cytoplasm. Membrane; Peripheral membrane protein.
Tissue Specificity: Testis-specific. {ECO
KEGG pathways: Adipocytokine signaling pathway; PPAR signaling pathway
BioCyc pathways: fatty acid alpha-oxidation II; stearate biosynthesis I (animals)
GO function: ATP binding (IEA); acyl-CoA hydrolase activity (IDA); long-chain fatty acid-CoA ligase activity (IDA)
GO process: cell differentiation (IEA); fatty acid metabolic process (IDA); long-chain fatty acid metabolic process (IDA); multicellular organismal development (IEA); spermatogenesis (IEA)
GO component: cytoplasm (IDA); cytosol (IEA); membrane (IEA); mitochondrion (IDA)
Domains: AMP-binding, conserved site; AMP-dependent synthetase/ligase